Reaction: diphosphate (MNXM11) + AMP (MNXM728294) + L-Tyrosyl-tRNA(Tyr) (MNXM741216) = ATP (MNXM3) + L-tyrosine (MNXM76) + a tRNATyr (MNXM90668)
Not balanced or not checked.

The same reaction in each source database:
- ModelSEED: ATP + L-Tyrosine + tRNA(Tyr) = PPi + AMP + H+ + L-Tyrosyl-tRNA(Tyr)

Names: L-Tyrosine:tRNA(Tyr) ligase (AMP-forming); R02918; Tyrosyl-tRNA synthetase; tyrosine--trna ligase; tyrosyl-tRNA synthetase; Tyrosyl-tRNA synthetase, mitochondrial; MSY1; tyrosine--tRNA ligase
EC numbers: 6.1.1.1 (tyrosine--tRNA ligase)
Source identifiers: ModelSEED rxn06280, ModelSEED rxn30167
MetaNetX MNXR146618
